Text mining of the figure suggests these Homo sapiens genes: KEAP1, NQO1, CAT

Caption: Keap1-Nrf2/ARE signaling pathway: curcumin promotes Nrf2 nuclear translocation by inducing threonine and serine phosphorylation of Nrf2, changing Keap1 conformation, promoting p62 accumulation, and inhibiting GSK3β activity
Paper: Research progress on the mechanism of curcumin anti-oxidative stress based on signaling pathway. Jie Cui, et al. Front Pharmacol. 2025;16(NA). PMC12009910, F2
Pathway figure: Research progress on the mechanism of curcumin anti-oxidative stress based on signaling pathway
